# Tbxas1, thromboxane A synthase 1, platelet (Mus musculus)

Lipid-related gene in the LIPID MAPS Proteome Database (LMP000805). Gene ID 21391. UniProt P36423.

Synonyms: CYP5; CYP5A1; THAS; TS; TXAS; TXS
Map Location: 6 F1-pter 6 17.85 cM
EC Number: 5.3.99.5
Catalytic Activity: (5Z,13E)-(15S)-9-alpha,11-alpha-epidioxy-15- hydroxyprosta-5,13-dienoate = (5Z,13E)-(15S)-9-alpha,11-alpha- epoxy-15-hydroxythromboxa-5,13-dienoate.
Cofactor: Name=heme; Xref=ChEBI:CHEBI:30413;
Similarity: Belongs to the cytochrome P450 family. {ECO:0000305}.
Subcellular Location: Endoplasmic reticulum membrane {ECO:0000250}; Multi-pass membrane protein {ECO:0000250}.
Subunit: Monomer. {ECO:0000250}.
KEGG pathways: Platelet activation
BioCyc pathways: biosynthesis of prostaglandins
GO function: heme binding (IEA); iron ion binding (IEA); monooxygenase activity (IEA); oxidoreductase activity, acting on paired donors, with incorporation or reduction of molecular oxygen (IEA); thromboxane-A synthase activity (IMP)
GO process: cellular chloride ion homeostasis (IEA); positive regulation of vasoconstriction (IEA); prostaglandin biosynthetic process (IEA)
GO component: endoplasmic reticulum (IEA); integral component of membrane (IEA)
Domains: Cytochrome P450; Cytochrome P450, E-class, group I; Cytochrome P450, conserved site